ATG20 (SGD:S000002271)
Organism: Saccharomyces cerevisiae S288C
Type: Gene Ontology causal activity model

Annotated activities:
- ATG20 acts in cytoplasm to vacuole targeting by the Cvt pathway [PMID 12554655]
- ATG20 acts in autophagy of mitochondrion [PMID 19793921]
- ATG20 acts in macroautophagy [PMID 12048214]
- ATG20 acts in early endosome to Golgi transport [PMID 12554655]
- ATG20 has phosphatidylinositol-3-phosphate binding [PMID 11557775]
Other statements:
- ATG20 (located in endosome) [PMID 12554655]
- ATG20 (located in phagophore assembly site) [PMID 18497569]